# GluR receptor complex
Organism: Rattus norvegicus
Source: CORUM 5.0

Subunits:
Gria1
Gria2
Gria3
Gria4